Operon: ybjP
Organism: Escherichia coli K-12 MG1655
Source: RegulonDB 14.5
Location: 903952-904467, reverse strand
Promoter sequences: the transcription start is the capital letter

Genes in order:
1. ybjP (b0865): DUF3828 domain-containing lipoprotein YbjP

Transcription units:
- ybjP, from promoter ybjPp (sigma38), start -56 from ybjP, sequence ccttgtttgctaagccttcgatctcaaaagcattatcagactgatacgctattattgaaaGgatatcattattatcgtaga; activated by ppGpp. Unrated evidence.
